Kinetic measurements of one enzymatic reaction
Arthrobacter globiformis: choline oxidase (EC 1.1.3.17).
  - forward direction; rate law Sequential Bi Bi; pH 7, 19 °C; kcat/Km(O2) 1.05e+04 ± 14 M^-1 s^-1, Ki(Betaine aldehyde) 0.00286 ± 9e-06 M, concentration(Betaine aldehyde) 0.0002 to 0.015 M, concentration(O2) 0.000111 to 0.00057 M, kcat 11.3 ± 0.01 s^-1, Km(Betaine aldehyde) 0 ± 2e-05 M, Km(O2) 0.00108 ± 1e-06 M, concentration(unknown compound) 3e-07 to 3e-06 M
Arthrobacter globiformis: choline oxidase (EC 1.1.3.17), codA (Q7X2H8). Source: Kinetic mechanism of choline oxidase from Arthrobacter globiformis (PMID 12637017).
  - forward direction; rate law Sequential Bi Bi; pH 7, 19 °C; concentration(O2) 0.000111 to 0.00057 M, concentration(Betaine aldehyde) 0.0002 to 0.015 M, Ki(Betaine aldehyde) 0.00263 ± 0.00019 M, concentration(unknown compound) 3e-07 to 3e-06 M, Km(O2) 0.00162 ± 0.00034 M, kcat/Km(O2) 9400 ± 2400 M^-1 s^-1, kcat 15.3 ± 2.5 s^-1
Arthrobacter globiformis: choline oxidase (EC 1.1.3.17), codA (Q7X2H8). Source: On the Catalytic Mechanism of Choline Oxidase (PMID 15713082).
  - forward direction; pH 10, 25 °C; concentration(O2) 0.0001 to 0.0005 M, kcat/Km(O2) 5.34e+04 ± 1600 M^-1 s^-1, Kd(Betaine aldehyde) 0.00045 ± 3e-05 M, kcat 133 ± 4 s^-1, concentration(Betaine aldehyde) 5e-05 to 0.005 M, rate const. 135 ± 4 s^-1, Km(O2) 0.00254 ± 1e-05 M, concentration(unknown compound) 1.5e-05 M, Ki(Betaine aldehyde) 0.00214 ± 8e-05 M
Escherichia coli: choline dehydrogenase (EC 1.1.99.1).
  - forward direction; rate law Michaelis-Menten; pH 7.5, 37 °C; Km(Betaine aldehyde) 0.0016 M, concentration(Betaine aldehyde) 0 to 1e-05 M

Reaction: H2O + O2 + Betaine aldehyde <-> H2O2 + Betaine (SABIO-RK)
Pathways: Glycine, Serine and Threonine metabolism; Metabolic pathways
KEGG Reaction: R08211
MetaNetX Reaction: MNXR111779
Rhea Reaction: 20370
MetaCyc Reaction: CHOLINE-OXIDASEII-RXN